Relations of Homo sapiens CGN in PhosphoSitePlus, through Pathway Commons

CGN has its phosphorylation controlled by PRKAA1 [PMID 16083285, 18077418, 18220336, 18669648, 19664995, 19690332 and 19 more].